Reaction: NADH + L-xylulose + H(+) = xylitol + NAD(+)
Mass and charge balanced.

The same reaction in each source database:
- BiGG: H+ + Nicotinamide adenine dinucleotide - reduced + L-Xylulose = Nicotinamide adenine dinucleotide + Xylitol C5H12O5
- MetaCyc: xylitol + NAD+ = L-xylulose + NADH + H+
- Rhea: xylitol + NAD(+) = L-xylulose + NADH + H(+)
- SABIO-RK: NAD+ + Xylitol = NADH + H+ + Xylulose
- VMH: Nicotinamide adenine dinucleotide + xylitol => h + Nicotinamide adenine dinucleotide - reduced + L-xylulose

Names: Xylitol:NAD oxidoreductase Pentose and glucuronate interconversions; D-xylitol 2-dehydrogenase; L-xylulose reductase; L-iditol 2-dehydrogenase; D-iditol 2-dehydrogenase
EC numbers: 1.1.1.10 (L-xylulose reductase); 1.1.1.14 (L-iditol 2-dehydrogenase); 1.1.1.15 (D-iditol 2-dehydrogenase)
Source identifiers: BiGG r0784, MetaCyc RXN-11825, Rhea 68100, SABIO-RK 8244, VMH r0784
MetaNetX MNXR198170
